A compound

## Properties
  Formula: C5H9O3R

## Reactions
  1-(1-Alkenyl)-sn-glycero-3-phosphoethanolamine + H2O <=> this compound + Ethanolamine phosphate (R07380, EC 3.1.4.-)

## Pathways
  Ether lipid metabolism (map00565)
  Metabolic pathways (map01100)

## Classification
  Lipids > GL  Glycerolipids > GL01 Monoradylglycerols > GL0103 Mono-(1Z-alkenyl)-glycerols

The compound described above: 1-(1-Alkenyl)-sn-glycerol
KEGG compound C15645

## Cross-references
  PubChem: 17396635
